Nitrendipine Action Pathway (SMP0000382, PW000397)

Organism: Homo sapiens
Category: Metabolite Pathway / Drug Action

Steps
1. Transport: 3 Sodium [Extracellular Space] + Calcium [Cytosol] => Calcium [Extracellular Space] + 3 Sodium [Cytosol]; transporter: Sodium/calcium exchanger 1 (SLC8A1)
2. Transport: Potassium [Cytosol] => Potassium [Extracellular Space]; transporter: Potassium channel subfamily K member 1 (KCNK1), ATP-sensitive inward rectifier potassium channel (IKATP) (KCNJ8, ABCC8, KCNJ11, ABCC9), Voltage-gated rapid delayed rectifying potassium channel (IKr) (KCNE2, KCNH2, ALG10B), Inward rectifier potassium channel (IK1) (KCNJ2, KCNJ4), Voltage-gated slow delayed rectifying potassium channel (IK5) (KCNQ1, KCNE1), Voltage-gated ultra rapid delayed rectifying potassium channel (DLG1, KCNA5), Voltage-gated rapidly activating transient outward delayed rectifying potassium channel (IKto) (KCNIP2, KCND3), Acetylcholine-activated potassium channel (IKACh) (KCNJ5, KCNJ3)
3. Transport: Sodium [Extracellular Space] + Potassium [Cytosol] => Sodium [Cytosol] + Potassium [Extracellular Space]; transporter: Potassium/sodium hyperpolarization-activated cyclic nucleotide-gated channel 4 (HCN4)
4. Transport: 3 Sodium [Cytosol] + 2 Potassium [Extracellular Space] => 3 Sodium [Extracellular Space] + 2 Potassium [Cytosol]; transporter: Sodium/potassium ATPase (ATP1B2, ATP1A1, ATP1B1, FXYD2, ATP1A4, ATP1A2, ATP1B3, ATP1A3)
5. Transport: Sodium [Extracellular Space] => Sodium [Cytosol]; transporter: Voltage-gated sodium channel (INa) (SCN5A, SNTB1, SNTB2, SNTA1)
6. Transport: Calcium [Extracellular Space] => Calcium [Cytosol]; transporter: Voltage-gated T-type calcium channel (ICaT) (CACNA1G, CACNA1H), Voltage-depenent L-type calcium channel (CACNA2D2, CACNB1, CACNA1C)
7. Transport: Calcium [Cytosol] => Calcium [sarcoplasmic reticulum]; transporter: Ryanodine receptor 2 (RYR2)
8. Adenosine triphosphate [Cardiomyocyte, Cytosol] + Water [Cardiomyocyte, Cytosol] + Calcium [Cardiomyocyte, Cytosol] => Adenosine diphosphate [Cardiomyocyte, Cytosol] + Phosphate [Cardiomyocyte, Cytosol] + Calcium [Cardiomyocyte, sarcoplasmic reticulum]; enzyme: Sarcoplasmic/endoplasmic reticulum calcium ATPase 2 (ATP2A2) in sarcoplasmic reticulum; EC 3.6.3.8
9. Troponin + Calcium => Calcium_Troponin; in Cytoplasm

Regulation
Inhibition (-): Nitrendipine [Extracellular Space]; Inhibition of Voltage-depenent L-type calcium channel; Voltage-depenent L-type calcium channel (CACNA2D2, CACNA1C, CACNB1) [Cell Membrane]
Activation (+): cAMP-dependent protein kinase catalytic subunit alpha (PRKACA) [Cytosol]; cAMP-dependent protein kinase type I-alpha regulatory subunit (PRKAR1A) [Cytosol]; G-protein signalling cascade; Beta-1 adrenergic receptor (ADRB1) [Cell Membrane]
Activation (+): cAMP-dependent protein kinase catalytic subunit alpha (PRKACA) [Cytosol]; cAMP-dependent protein kinase catalytic subunit alpha activates Voltage-depenent L-type calcium channel; Voltage-depenent L-type calcium channel (CACNA2D2, CACNA1C, CACNB1) [Cell Membrane]
Activation (+): cAMP-dependent protein kinase catalytic subunit alpha (PRKACA) [Cytosol]; cAMP-dependent protein kinase catalytic subunit alpha activates Ryanodine receptor 2; Ryanodine receptor 2 (RYR2) [sarcoplasmic reticulum]
Activation (+): Calcium [Cytosol]; Calcium activates Ryanodine receptor 2; Ryanodine receptor 2 (RYR2) [sarcoplasmic reticulum]
Activation (+): G-protein signalling cascade; Muscarinic acetylcholine receptor M2 (CHRM2) [Cell Membrane]; Acetylcholine-activated potassium channel (IKACh) (KCNJ5, KCNJ3)
Inhibition (-): Cardiac phospholamban inhibits Sarcoplasmic/endoplasmic reticulum calcium ATPase 2; Sarcoplasmic/endoplasmic reticulum calcium ATPase 2 (ATP2A2); Cardiac phospholamban (PLN) [sarcoplasmic reticulum]
[Calcium:Troponin] activates (+) Tropomyosin (TPM1, TPM2)

Linked pathways
Inhibition of Voltage-depenent L-type calcium channel; Muscle Contraction via Tropomyosin; G-protein signalling cascade; Cardiac phospholamban inhibits Sarcoplasmic/endoplasmic reticulum calcium ATPase 2; cAMP-dependent protein kinase catalytic subunit alpha activates Voltage-depenent L-type calcium channel; cAMP-dependent protein kinase catalytic subunit alpha activates Ryanodine receptor 2; Calcium activates Ryanodine receptor 2

Proteins
Sodium/potassium-transporting ATPase subunit alpha-3 (ATP1A3, P13637); Ryanodine receptor 2 (RYR2, Q92736); ATP-binding cassette sub-family C member 8 (ABCC8, Q09428); Sodium channel protein type 5 subunit alpha (SCN5A, Q14524); ATPase, (Na+)/K+ transporting, beta 4 polypeptide (B7ZKV8); Sodium/potassium-transporting ATPase subunit gamma (FXYD2, P54710); Beta-1-syntrophin (SNTB1, Q13884); Troponin; ATP-binding cassette sub-family C member 9 (ABCC9, O60706); Sodium/potassium-transporting ATPase subunit beta-3 (ATP1B3, P54709); Potassium voltage-gated channel subfamily A member 5 (KCNA5, P22460); Disks large homolog 1 (DLG1, Q12959); Sarcoplasmic/endoplasmic reticulum calcium ATPase 2 (ATP2A2, P16615); Sodium/calcium exchanger 1 (SLC8A1, P32418); Inward rectifier potassium channel 2 (KCNJ2, P63252); Muscarinic acetylcholine receptor M2 (CHRM2, P08172); cAMP-dependent protein kinase catalytic subunit alpha (PRKACA, P17612); Sodium/potassium-transporting ATPase subunit beta-1 (ATP1B1, P05026); Sodium/potassium-transporting ATPase subunit beta-2 (ATP1B2, P14415); Voltage-dependent L-type calcium channel subunit alpha-1C (CACNA1C, Q13936); Potassium voltage-gated channel subfamily H member 2 (KCNH2, Q12809); Beta-2-syntrophin (SNTB2, Q13425); Alpha-1-syntrophin (SNTA1, Q13424); Potassium voltage-gated channel subfamily KQT member 1 (KCNQ1, P51787); Sodium/potassium-transporting ATPase subunit alpha-4 (ATP1A4, Q13733); Cardiac phospholamban (PLN, P26678); Potassium/sodium hyperpolarization-activated cyclic nucleotide-gated channel 4 (HCN4, Q9Y3Q4); Sodium/potassium-transporting ATPase subunit alpha-1 (ATP1A1, P05023); Voltage-dependent calcium channel subunit alpha-2/delta-2 (CACNA2D2, Q9NY47); Voltage-dependent T-type calcium channel subunit alpha-1G (CACNA1G, O43497); ATP-sensitive inward rectifier potassium channel 11 (KCNJ11, Q14654); Voltage-dependent T-type calcium channel subunit alpha-1H (CACNA1H, O95180); Voltage-dependent L-type calcium channel subunit beta-1 (CACNB1, Q02641); Beta-1 adrenergic receptor (ADRB1, P08588); cAMP-dependent protein kinase type I-alpha regulatory subunit (PRKAR1A, P10644); Potassium voltage-gated channel subfamily E member 1 (KCNE1, P15382); Kv channel-interacting protein 2 (KCNIP2, Q9NS61); Potassium voltage-gated channel subfamily E member 2 (KCNE2, Q9Y6J6); G protein-activated inward rectifier potassium channel 1 (KCNJ3, P48549); G protein-activated inward rectifier potassium channel 4 (KCNJ5, P48544); Inward rectifier potassium channel 4 (KCNJ4, P48050); Potassium voltage-gated channel subfamily D member 3 (KCND3, Q9UK17); Potassium channel subfamily K member 1 (KCNK1, O00180); Sodium/potassium-transporting ATPase subunit alpha-2 (ATP1A2, P50993); ATP-sensitive inward rectifier potassium channel 8 (KCNJ8, Q15842); Putative Dol-P-Glc:Glc(2)Man(9)GlcNAc(2)-PP-Dol alpha-1,2-glucosyltransferase (ALG10B, Q5I7T1); Tropomyosin beta chain (TPM2, P07951); Tropomyosin alpha-1 chain (TPM1, P09493)

Metabolites
Adenosine diphosphate; Adenosine triphosphate; Calcium; Nitrendipine; Phosphate; Potassium; Sodium; Water

Summary
Nitrendipine (also known as Bayotensin or Nidrel) is a dihydropyridine calcium channel blocker that may be used for treatment of hypertension. Nitrendipine binds the major channel in muscle cells: L-type calcium channels. Binding of nitrendipine on L-type calcium channels can change channels' confirmation to its inactive form, so that the channel couldn't faciltate the influx of calcium ions, which leads to decreased arterial smooth muscle contractility and subsequent vasoconstriction. Activated mysoin light chain kinase (MLCK) is required for muscle contraction since it can catalyze the phosphorylation of the regulatory light chain subunit of myosin. Without calcium ions in muscle cell, calmodulin couldn't form the calcium-bound calmodulin, which is required for binding and activating MLCK. Lack of initial influx of calcium can also reduce the level of contractile activity of muscle cells and results in vasodilation, which ultimately lead to overall decresing in blood pressure.

References
PMID 1316612, PMID 8392192, PMID 7959794, PMID 9880589, PMID 10766861, PMID 10762351, PMID 1385409, PMID 1309651, PMID 7916667, PMID 2430951, PMID 7536695, PMID 14702039, PMID 12953268, PMID 12539047, PMID 151